Reaction: 3-(methylsulfanyl)propanoyl-CoA (MNXM10065) + FAD (MNXM1364149) = FADH2 (MNXM1105762) + 3-(methylsulfanyl)acryloyl-CoA (MNXM12264) + 2 H(+) (MNXM1)
Mass and charge balanced.

The same reaction in each source database:
- ModelSEED: FAD + 3-S-methylthiopropionyl-CoA = FADH2 + methylthioacryloyl-CoA

Names: 3-methylmercaptopropionyl-CoA dehydrogenase; MMPA-CoA dehydrogenase; RXN-12572.c
EC numbers: 1.3.8.-
Source identifiers: ModelSEED rxn23010
MetaNetX MNXR192293
